NHP2: innate immunity interactions
Curated in InnateDB. Organism: Homo sapiens.

- BMI1 interacts with NHP2 (physical association). coimmunoprecipitation, epithelial cell, prostate gland, PMID 24457600; affinity chromatography technology, PMID 24457600
- IKBKG interacts with NHP2 (physical association). protein array, PMID 20098747
- RNF2 interacts with NHP2 (physical association). anti bait coimmunoprecipitation, epithelial cell, prostate gland, PMID 24457600; affinity chromatography technology, PMID 24457600
- SUZ12 interacts with NHP2 (physical association). anti bait coimmunoprecipitation, epithelial cell, prostate gland, PMID 24457600; affinity chromatography technology, PMID 24457600